MNXR132012: reaction in the MetaNetX namespace

Reaction: XIAP (MNXM162870) + Apaf-1-Caspase-9 cleaved complex (MNXM162930) = Apaf-1-Caspase-9 cleaved-XIAP complex (MNXM163750)
Not balanced or not checked.
Compounds:
- XIAP (MNXM162870; sabiorkM:28792)
- Apaf-1-Caspase-9 cleaved complex (MNXM162930; sabiorkM:28796)
- Apaf-1-Caspase-9 cleaved-XIAP complex (MNXM163750; sabiorkM:28798)

The same reaction in each source database:
- SABIO-RK 13397: XIAP + Apaf-1-Caspase-9 cleaved complex = Apaf-1-Caspase-9 cleaved-XIAP complex
